PRTN3: pathway-derived functional interactions
Reactome functional interaction network. Organism: Homo sapiens.

- PRTN3 acts on [catalysis] CAMP.
- PRTN3 is acted on by [expression control] SPI1.
- PRTN3 is functionally linked, without direction, to [same complex, shared input] IL32, PROCR.
- PRTN3 is functionally linked, without direction, to [same complex] CD177.